Curated chemical-gene interactions, Comparative Toxicogenomics Database
Organism: Homo sapiens

The compound results in decreased expression of mRNA:
- BCL2, CYP1A1, EGR1, HMOX1, HSPA1A, HSPA6, SERPINE1, TNFRSF1A, UGT1A4 (PMID 24035972)

The compound results in increased expression of mRNA:
- BAX, CASP3, CCL21, IL1B, MT2A, NFKB1, NOS2, TP53 (PMID 24035972)

The compound results in increased expression of protein:
- BAX, CASP3, TP53 (PMID 24035972)

The compound results in decreased expression of protein:
- BCL2 (PMID 24035972)

Effects on cell and tissue processes:
- the compound results in decreased cell population proliferation, in Amnion, Epithelial Cells (PMID 24035972)
- the compound results in decreased reactive oxygen species metabolic process, in Amnion, Epithelial Cells (PMID 24035972)

Compound: Zinc Compounds (MeSH D017967)
